GM1b, positional analog
KEGG glycan G02884
Also called: (Gal)2 (GalNAc)1 (Glc)1 (Neu5Ac)1 (Cer)1

Properties:
  Mass: 980.9 (Cer)
  Composition: (Gal)2 (GalNAc)1 (Glc)1 (Neu5Ac)1 (Cer)1
  Class: Glycolipid; Sphingolipid

Cross-references:
  CCSD
  GlycomeDB:
  JCGGDB:
  LipidBank:
